MNXR174907: oligopeptide-transporting ATPase

Reaction: H(+) (MNXM1) [side 1] + ADP (MNXM40333) [side 1] + Nostopeptolide A1 (MNXM64988) [side 1] + phosphate (MNXM9) [side 1] = ATP (MNXM3) [side 1] + Nostopeptolide A1 (MNXM64988) [side 2] + H2O (WATER) [side 1]
Mass and charge balanced. Transport between compartments.
EC numbers: 3.6.3.23 (Transferred entry: 7.4.2.6)

The same reaction in each source database:
- ModelSEED rxn18594 (oligopeptide-transporting ATPase; 3.6.3.23-RXN.ce.metaexp.CPD-10371_CPD-10371; ATP phosphohydrolase (oligopeptide-importing); oligopeptide permease): H2O [inside] + ATP [inside] + Nostopeptolide A1 [outside] = ADP [inside] + Phosphate [inside] + H+ [inside] + Nostopeptolide A1 [inside]
